induction of apoptosis through dr3 and dr4/5 death receptors

Organism: Homo sapiens
Source: BioCarta (as imported by the Pathway Interaction Database) deathpathway

Outcomes:
- apoptosis: activators (+): SPTAN1 (cleaved)
- apoptosis: activators (+): LMNA (cleaved)
- apoptosis: activators (+): GAS2 (cleaved)
- apoptosis: activators (+): ACTA1 (cleaved)
- DNA repair: activators (+): ADPRT (PARP1)
- degradation: activators (+): Caspase 3 (active) (CASP3)

Steps (the source gives no order; links and order are inferred where one step's product is used by another):

1. Complex assembly
Inputs: APO-3L (TNFSF12) [extracellular region] + DR3/TRADD/FADD/TRAF2/RIP/Caspase 8/Caspase 10
Outputs: DR3/TRADD/FADD/TRAF2/RIP/Caspase 8/Caspase 10/APO-3L
Where:
  DR3/TRADD/FADD/TRAF2/RIP/Caspase 8/Caspase 10 = complex of TRADD, FADD, DR3 (TNFRSF25), Caspase 10 (CASP10), RIP (RIPK1), Caspase 8 (CASP8), TRAF2
  DR3/TRADD/FADD/TRAF2/RIP/Caspase 8/Caspase 10/APO-3L = complex of APO-3L (TNFSF12), TRADD, FADD, DR3 (TNFRSF25), Caspase 10 (CASP10), RIP (RIPK1), Caspase 8 (CASP8), TRAF2
Followed by: step 3, step 4, step 2

2.
Inputs: Caspase 3 (CASP3)
Outputs: Caspase 3 (active) (CASP3)
Catalyst: DR3/TRADD/FADD/TRAF2/RIP/Caspase 8/Caspase 10/APO-3L
Followed by: step 9, step 11, step 12, step 7, step 13, apoptosis, degradation

3.
Inputs: MAP3K14
Outputs: MAP3K14 {active}
Catalyst: DR3/TRADD/FADD/TRAF2/RIP/Caspase 8/Caspase 10/APO-3L

4. Transport
Inputs: BID [cytoplasm]
Outputs: BID
Catalyst: DR3/TRADD/FADD/TRAF2/RIP/Caspase 8/Caspase 10/APO-3L

5. Complex assembly
Inputs: DR4/5/Caspase 8/Caspase 10 + APO-2L (TNFSF10) [extracellular region]
Outputs: DR4/5/Caspase 8/Caspase 10/APO-2L
Where:
  DR4/5/Caspase 8/Caspase 10 = complex of DR4/5, Caspase 10 (CASP10), Caspase 8 (CASP8)
  DR4/5 = any of TNFRSF10B, TNFRSF10A
  DR4/5/Caspase 8/Caspase 10/APO-2L = complex of DR4/5, APO-2L (TNFSF10), Caspase 10 (CASP10), Caspase 8 (CASP8)
Followed by: step 14, step 6

6.
Inputs: Caspase 3 (CASP3)
Outputs: Caspase 3 (active) (CASP3)
Catalyst: DR4/5/Caspase 8/Caspase 10/APO-2L
Followed by: step 9, step 11, step 12, step 7, step 13, apoptosis, degradation

7.
Inputs: Caspase 6 (CASP6)
Outputs: Caspase 6 (active) (CASP6)
Catalyst: Caspase 3 (active) (CASP3)
Followed by: step 8, apoptosis, degradation

8.
Inputs: Lamin A/C (LMNA)
Outputs: LMNA (cleaved)
Catalyst: Caspase 6 (active) (CASP6)
Followed by: apoptosis

9.
Inputs: Caspase 7 (CASP7)
Outputs: Caspase 7 (active) (CASP7)
Catalyst: Caspase 3 (active) (CASP3)
Followed by: step 10, apoptosis, degradation

10.
Inputs: ADPRT (PARP1)
Outputs: ADPRT (cleaved)
Catalyst: Caspase 7 (active) (CASP7)

11.
Inputs: FODRIN (SPTAN1)
Outputs: SPTAN1 (cleaved)
Catalyst: Caspase 3 (active) (CASP3)
Followed by: apoptosis

12.
Inputs: GAS2
Outputs: GAS2 (cleaved)
Catalyst: Caspase 3 (active) (CASP3)
Followed by: apoptosis

13.
Inputs: Actin (ACTA1)
Outputs: ACTA1 (cleaved)
Catalyst: Caspase 3 (active) (CASP3)
Followed by: apoptosis

14. Transport
Inputs: BID [cytoplasm]
Outputs: BID
Catalyst: DR4/5/Caspase 8/Caspase 10/APO-2L

Participating genes (21): ACTA1, BID, CASP10, CASP3, CASP6, CASP7, CASP8, FADD, GAS2, LMNA, MAP3K14, PARP1, RIPK1, SPTAN1, TNFRSF10A, TNFRSF10B, TNFRSF25, TNFSF10, TNFSF12, TRADD, TRAF2